Ortholog: 2-hydroxy-6-oxo-octa-2,4-dienoate hydrolase
KEGG ortholog K18092
Symbol: etbD
EC: 3.7.1.-

[Reactions catalysed]
* 2-Hydroxy-6-oxo-octa-2,4-dienoate + H2O <=> 2-Hydroxy-2,4-pentadienoate + Propanoate (R05366)

[Pathways]
* Ethylbenzene degradation (map00642)
* Metabolic pathways (map01100)
* Microbial metabolism in diverse environments (map01120)
* Degradation of aromatic compounds (map01220)

[Functional classification]
* Dioxygenases [br01602.html] > Dioxygenases in aromatic ring cleavage

[Cross-references]
* COG: COG0596

[References]
* Yamada A et al. Two nearly identical aromatic compound hydrolase genes in a strong polychlorinated biphenyl degrader, Rhodococcus sp. strain RHA1. Appl Environ Microbiol 64:2006-12 (1998) PMID:9603807
